Curated chemical-gene interactions, Comparative Toxicogenomics Database
Organism: Mus musculus

The compound results in increased expression of mRNA:
- Esr1, Esr2 (PMID 20574910)

The compound results in increased cleavage of protein:
- Casp3 (PMID 21987380)

Effects on cell and tissue processes:
- the compound affects adult locomotory behavior (PMID 33725534)
- the compound results in decreased hematopoietic stem cell proliferation, in Bone Marrow Cells (PMID 21987380)
- the compound affects learning or memory (PMID 33725534)
- the compound results in increased negative regulation of mitotic cell cycle, in Bone Marrow Cells (PMID 21987380)
- the compound affects regulation of transmission of nerve impulse, in Brain (PMID 33725534)
- the compound results in increased stress-induced premature senescence, in Bone Marrow Cells (PMID 21987380)

Compound: Pesticides (MeSH D010575)
